# GABAA receptor ρ2 subunit
Class: ligand-gated ion channel
Family: GABAA receptors
Genes: human GABRR2; mouse Gabrr2; rat Gabrr2

Ligands:
(±)-cis-2-CAMP (agonist, full agonist, selective; human)
5-Me-IAA (agonist, full agonist, selective; human)
isoguvacine (agonist, partial agonist, non-selective; human)
muscimol (agonist, partial agonist, non-selective; human)
cis-3-ACPBPA (antagonist, selective; human)
trans-3-ACPBPA (antagonist, selective; human)
TPMPA (antagonist, selective; human)
aza-THIP (antagonist, selective; human)
gaboxadol (antagonist, non-selective; human; PMID 14604650)
isonipecotic acid (antagonist, non-selective; human)
piperidine-4-sulphonic acid (antagonist, non-selective; human)
TBPS (channel blocker, non-selective; human)
picrotoxin (channel blocker, non-selective; human)